MNXR102796: PI4PLC 18 0 18 0

Reaction: 1D-myo-inositol 1,4-bisphosphate (MNXM1103941) + Dag hs 18 0 18 0 (MNXM146135) = Pail4p hs 18 0 18 0 (MNXM147570) + H2O (WATER)
Not balanced or not checked.
Compounds:
- 1D-myo-inositol 1,4-bisphosphate (MNXM1103941; chebi:58282), C6H10O12P2, charge -4, SMILES O=P([O-])([O-])O[C@H]1[C@H](O)[C@@H](O)[C@H](OP(=O)([O-])[O-])[C@@H](O)[C@H]1O
- Dag hs 18 0 18 0 (MNXM146135; biggM:dag_hs_18_0_18_0)
- Pail4p hs 18 0 18 0 (MNXM147570; biggM:pail4p_hs_18_0_18_0)
- H2O (WATER; mnx:WATER), H2O, charge 0, SMILES [H]O[H]

The same reaction in each source database:
- BiGG PI4PLC_18_0_18_0 (PI4PLC 18 0 18 0): H+ + 1D-myo-Inositol 1,4-bisphosphate + Dag hs 18 0 18 0[c] = H2O H2O + Pail4p hs 18 0 18 0[c]
